enabled by six1 Xenopus
GO-CAM causal activity model. Organism: Xenopus tropicalis.

Steps, upstream to downstream:
1. activity of six1 [loss-of-function mutant phenotype: PMID 34664392]
   is causally upstream of or within step 2 (cranial skeletal system development) [loss-of-function mutant phenotype: PMID 34664392]
2. cranial skeletal system development
   part of: otic vesicle development [PMID 34664392]

Gene products: six1